acetone cyanohydrin
Mus musculus, Comparative Toxicogenomics Database, MeSH C010833

Effects on cell and tissue processes:
- [bisphenol F affects nitrile metabolic process] which results in increased abundance of acetone cyanohydrin, in Liver (PMID 38685157)
